4,5-dichlorocatechol
Homo sapiens, Comparative Toxicogenomics Database, MeSH C423630

4,5-dichlorocatechol results in increased activity of protein:
- CASP3 (PMID 19766705)
